MNXR157566: reaction in the MetaNetX namespace

Reaction: 3-Aminopropiononitrile + L-glutamate = Gamma-Glutamyl-beta-aminopropiononitrile
Not balanced or not checked.

The same reaction in each source database:
- BiGG GGGTPP2: Gamma-Glutamyl-beta-aminopropiononitrile = L-Glutamate + H+ + 3-Aminopropiononitrile
